cAMP
Signalling relations curated in SPIKE. Organism: Homo sapiens.

- Upstream: ADCY5 activates (+) cAMP [Larivi?re 2007, PMID 17185372]
- Upstream: ADCY7 activates (+) cAMP [Larivi?re 2007, PMID 17185372]
- Downstream: cAMP activates (+) PKA (PRKA) by transcription regulation, acting on PRKACA [Wyatt 2003, PMID 12937157]
- Downstream: cAMP activates (+) ATF2 [Larivi?re 2007, PMID 17185372]